How BRG1 and CHD4 antagonistically influence Wnt signaling during yolk sac vascular development
The Chromatin-Remodeling Enzymes BRG1 and CHD4 Antagonistically Regulate Vascular Wnt Signaling. Carol D. Curtis, et al. Mol Cell Biol. 2012 Apr;32(7):1312-1320. PMC3302445, Fig 7

Model for how BRG1 and CHD4 antagonistically influence Wnt signaling during yolk sac vascular development. BRG1 activates the Wnt signaling pathway in two ways: through transcriptional regulation of multiple Fzd receptor genes upstream of β-catenin and through coregulation of Wnt target genes downstream of β-catenin (). CHD4 represses the Wnt signaling pathway downstream of β-catenin through transcriptional regulation of the Wnt-responsive transcription factor Tcf7 and select Wnt target genes.

Possible Homo sapiens genes, matched automatically to the figure's text: CTNNB1, CHD4, TCF7
